Fyn: innate immunity interactions
Curated in InnateDB. Organism: Mus musculus.

- Complex of 3 interactors (physical association). anti bait coimmunoprecipitation, PMID 7499280
- Fyn interacts with Grb2 (physical association). anti bait coimmunoprecipitation, PMID 7499280
- Fyn interacts with Klrk1 (physical association). coimmunoprecipitation, natural killer cell, spleen, PMID 24036998
- Fyn interacts with Tnfrsf9 (physical association). coimmunoprecipitation, natural killer cell, spleen, PMID 24036998
- Fyn physically interacts with Syk (physical interaction). gst pull down, B cell, B-lymphoma cell line, PMID 7797565
- MAPT physically interacts with Fyn (physical interaction). pull down, PMID 18467332
- Pik3r1 interacts with Fyn (physical association). pull down, PMID 8395016; affinity chromatography technology, PMID 9115297; coimmunoprecipitation, natural killer cell, spleen, PMID 24036998